Reaction catalysed:
- (2S)-methylsuccinyl-CoA + oxidized [electron-transfer flavoprotein] + H(+) = 2-methylfumaryl-CoA + reduced [electron-transfer flavoprotein]
Rhea reactions: (2S)-methylsuccinyl-CoA + oxidized [electron-transfer flavoprotein] + H(+) = 2-methylfumaryl-CoA + reduced [electron-transfer flavoprotein] (RHEA:45028)
Cofactors recorded on its proteins: FAD (1)

Swiss-Prot proteins (1 in 1 organisms):
- Cereibacter sphaeroides (Rhodobacter sphaeroides): mcd (D3JV03)

This is EC 1.3.8.12, (2S)-methylsuccinyl-CoA dehydrogenase.
Class: Oxidoreductases (EC 1.-.-.-) > Acting on the CH-CH group of donors (EC 1.3.-.-) > With a flavin as acceptor (EC 1.3.8.-)
Comments:
- The enzyme, characterized from the bacterium Rhodobacter sphaeroides, is involved in the ethylmalonyl-CoA pathway for acetyl-CoA assimilation.
